MNXR198980: L-threonine--[L-threonyl-carrier protein] ligase

Reaction: Peptidyl-carrier protein (MNXM162583) + L-threonyl-5'-AMP (MNXM18960) = L-threonyl group (MNXM59560) + AMP (MNXM728294)
Not balanced or not checked.
EC numbers: 6.2.1.70 (L-threonine--[L-threonyl-carrier protein] ligase)

The same reaction in each source database:
- KEGG R12773: (L-Threonyl)adenylate + Peptidyl-carrier protein <=> AMP + L-Threonyl-[L-threonyl-carrier protein]
